MNXR201382: reaction in the MetaNetX namespace

Reaction: hydroxyclavatol = o-quinone methide + H2O
Mass and charge balanced.
Compounds:
- hydroxyclavatol (MNXM1376293; chebi:188926), C10H12O4, charge 0, SMILES CC(=O)C1=CC(C)=C(O)C(CO)=C1O
- o-quinone methide (MNXM1376294; chebi:188927), C10H10O3, charge 0, SMILES C=C1C(=O)C(C)=CC(C(C)=O)=C1O
- H2O (WATER; mnx:WATER), H2O, charge 0, SMILES [H]O[H]

The same reaction in each source database:
- Rhea 70083: hydroxyclavatol = o-quinone methide + H2O
